Organism: Mus musculus

Receptors in cell-cell communication lists:
- Mvk (Mevalonate kinase): listed by MEBOCOST; metabolite enzyme

Ligand: Geranyl-PP